plk (ZFIN:ZDB-GENE-070117-2278)
GO-CAM causal activity model. Organism: Danio rerio.

Annotated activities:
- ZDB-GENE-070117-2278 acts causally upstream of or within heart contraction [mutant phenotype: PMID 9007249]